Organism: Homo sapiens

Complexes listed under this subunit:
[this subunit] x5 [PDB; PDB:3wgd, PDB:3uvt]

Subunit: TXNDC5